Regulated entity: CFI complex
Type: complex
Organism: Homo sapiens
Identifier: SIGNOR-C388
Members: NUDT21, CPSF6, CPSF7

Curated causal relations that act on it:
1. CPSF6 (Cleavage and polyadenylation specificity factor subunit 6) is a component of CFI complex (complex).
  Evidence (PMID 8626397; Homo sapiens, HeLa cell): We report here the purification of CF Im from HeLa cell nuclear extracts. Three polypeptides of 68, 59, and 25 kDa copurified with CF Im activity.
2. CPSF7 (Cleavage and polyadenylation specificity factor subunit 7) is a component of CFI complex (complex).
  Evidence (PMID 8626397; Homo sapiens, HeLa cell): We report here the purification of CF Im from HeLa cell nuclear extracts. Three polypeptides of 68, 59, and 25 kDa copurified with CF Im activity.
3. NUDT21 (Cleavage and polyadenylation specificity factor subunit 5) is a component of CFI complex (complex).
  Evidence (PMID 8626397; Homo sapiens): We report here the purification of CF Im from HeLa cell nuclear extracts. Three polypeptides of 68, 59, and 25 kDa copurified with CF Im activity.